Renin-2-heavy-chains (cpd28090) in ModelSEED biochemistry

Synonyms: a renin-2 heavy chain

MetaCyc Renin-2-heavy-chains

Formed in:
- Renin-2-Precursors <=> Renin-2-heavy-chains + Renin-2-light-chains (rxn18088, EC 3.4.21.119)
- H2O + Renin-2-Precursors <=> Renin-2-heavy-chains + Renin-2-light-chains (rxn46107, EC 3.4.21.119)